Organism: Homo sapiens

Causal relations, from stimulus to outcome:
1. CHUK (Inhibitor of nuclear factor kappa-B kinase subunit alpha) is a component of IKK-complex (complex).
  Evidence (PMID 20300203; Homo sapiens): The kinase(s) responsible for the phosphorylation of the ikb inhibitors remained elusive for many years, until the biochemical purification of a cytoplasmic high-molecular weight complex migrating around 700900 kda and containing two related catalytic subunits, ikkalfa and ikkbeta.
2. CD40 (Tumor necrosis factor receptor superfamily member 5) [extracellular] up-regulates the activity of TRAF2 by binding.
  Evidence (PMID 18635759; Homo sapiens, B-lymphocyte): Cd40, a tumor necrosis factor receptor (tnfr) family member, forms a complex containing adaptor molecules traf2 and traf3.
3. CD40 [extracellular] up-regulates the activity of TRAF3 by binding.
  Evidence (PMID 18635759; Homo sapiens): Cd40, a tumor necrosis factor receptor (tnfr) family member, forms a complex containing adaptor molecules traf2 and traf3.
4. CD40LG (CD40 ligand) [extracellular] up-regulates the activity of CD40 [extracellular] by binding.
  Evidence (PMID 12324477; Homo sapiens, B-lymphocyte): Ramos cells were mixed with increasing numbers of transfected cells that expressed cd70 (cd27l) or cd154 (cd40l), both of which are expressed by activated T cells, in the presence of anti-igm ab. Cd27 ligation as well as cd40 ligation inhibited bcr-mediated apoptosis in a dose-dependent manner. cd40 binds its ligand cd40l.
  Evidence (PMID 19426221; Homo sapiens, T-lymphocyte, RAMOS cell): Ramos cells were mixed with increasing numbers of transfected cells that expressed cd70 (cd27l) or cd154 (cd40l), both of which are expressed by activated t cells, in the presence of anti-igm ab. Cd27 ligation as well as cd40 ligation inhibited bcr-mediated apoptosis in a dose-dependent manner .cd40 binds its ligand cd40l.
5. LTB (Lymphotoxin-beta) [extracellular] up-regulates the activity of LTBR [receptor] by binding.
  Evidence (PMID 7995952; Homo sapiens, T-lymphocyte, ovary): These experiments point toward the lt-alpha 1/beta 2 complex as the predominant membrane form of lt on the lymphocyte surface, and this complex is the primary ligand for the lt-beta receptor.
6. TNFSF13B (Tumor necrosis factor ligand superfamily member 13B) [extracellular] up-regulates the activity of TNFRSF13C [receptor] by binding.
  Evidence (PMID 15851487; Homo sapiens, T-lymphocyte): Baff specifically binds baff receptor
  Evidence (PMID 15644327; Homo sapiens, B-lymphocyte): Baff interacts with baff receptor (baffr).
7. SCF-betaTRCP (complex: SKP1, CUL1, BTRC) up-regulates the activity of NFKB2 [nuclear factor] by ubiquitination.
  Evidence (PMID 14676825; Homo sapiens, HeLa cell): Mechanism of processing of the nf-kappa b2 p100 precursor: identification of the specific polyubiquitin chain-anchoring lysine residue and analysis of the role of nedd8-modification on the scf(beta-trcp) ubiquitin ligase.
8. LTBR (Tumor necrosis factor receptor superfamily member 3) [receptor] up-regulates the activity of TRAF2 by binding.
  Evidence (PMID 12571250; Homo sapiens, HEK-293 cell): Endogenous association of traf2, traf3, ciap1, and smac with lymphotoxin beta receptor reveals a novel mechanism of apoptosis.
9. LTBR [receptor] up-regulates B_cell_maturation (phenotype) (indirect).
  Evidence (PMID 17633025; Homo sapiens): The lymphotoxin-beta receptor (ltbetar, tnfrsf3) signaling pathway activates gene transcription programs and cell death important in immune development and host defense.
10. TNFRSF13C (Tumor necrosis factor receptor superfamily member 13C) [receptor] destabilizes TRAF3 by binding.
  Evidence (PMID 20889926; Homo sapiens, B-lymphocyte, lymphoma cell): Activation of br3 induces recruitment and degradation of traf3.
11. TNFRSF13C [receptor] up-regulates B_cell_maturation (phenotype) (indirect).
  Evidence (PMID 24432023; Homo sapiens, B-lymphocyte): Non-canonical nf-kb signaling initiated by baff influences b cell biology at multiple junctures.
12. TRAF2 (TNF receptor-associated factor 2) up-regulates the activity of BIRC2 by binding.
  Evidence (PMID 8548810; Homo sapiens): The c-iaps associate with traf1 and traf3
  Evidence (PMID 18621737; Homo sapiens, fibrosarcoma cell): Through its death domain and amino-terminal region, tradd recruits rip1 (receptor-interacting protein), traf2, and through its interaction with traf2, c-iap1 and c-iap2.
13. TRAF2 destabilizes MAP3K14 by ubiquitination.
  Evidence (PMID 20651737; Homo sapiens): Under resting conditions cellular inhibitor of apoptosis (ciap) proteins target nuclear factor-kb (nf-kb)-inducing kinase (nik) for ubiquitylation and proteasomal degradation.
14. TRAF2 up-regulates the activity of MAP3K14 by binding.
  Evidence (PMID 9020361; Homo sapiens): NIK binds to Traf2 and stimulates NF-kappaB activity.
15. TRAF2 destabilizes MAP3K14 by binding.
  Evidence (PMID 15084608; Mus musculus, lymphoma cell): We report here that one important mechanism of nik regulation is through its dynamic interaction with the tumor necrosis factor receptor-associated factor 3 (traf3). Traf3 physically associates with nik via a specific sequence motif located in the n-terminal region of nik; this molecular interaction appears to target nik for degradation by the proteasome.
16. TRAF3 (TNF receptor-associated factor 3) destabilizes MAP3K14 by binding.
  Evidence (PMID 15084608; Mus musculus): Traf3 is physically associated with nik via a specific sequence motif located in the n-terminal region of nik; this molecular interaction appears to target nik for degradation by the proteasome.
17. NFKB2 (Nuclear factor NF-kappa-B p100 subunit) [nuclear factor] up-regulates the activity of RELB [nuclear factor] by binding.
  Evidence (PMID 19098713; Homo sapiens): The map3k14-activated chuk/ikka homodimer phosphorylates nfkb2/p100 associated with relb, inducing its proteolytic processing to nfkb2/p52 and the formation of nf-kappa-b relb-p52 complexes. The nf-kappa-b heterodimeric relb-p52 complex is a transcriptional activator.
18. BIRC2 (Baculoviral IAP repeat-containing protein 2) destabilizes TRAF2 by ubiquitination.
  Evidence (PMID 20651737; Homo sapiens): Engagement of cd40 with its ligand cd40l results in the recruitment of the TRAF3/TRAF2/cIAP Complex to the receptor. At the receptor, traf3 undergoes ciap-dependent k48-linked polyubiquitylation (ub) that targets it for proteasomal degradation. In the absence of traf3, nik protein levels accumulate as it can no longer be recruited to the TRAF2/cIAP Complex.
  Evidence (PMID 18997794; Homo sapiens, HEK-293 cell): Traf3-binding receptors stabilize nik by activating ciap-dependent degradation of traf2 and traf3.
19. MAP3K14 (Mitogen-activated protein kinase kinase kinase 14) up-regulates the activity of NFKB2 [nuclear factor] by phosphorylation at Ser866 (TAEVKEDsAYGSQSV), Ser870 (KEDSAYGsQSVEQEA).
  Evidence (PMID 11239468; Homo sapiens, HEK-293 cell): NIK-induced p100 processing requires phosphorylation of p100 at serines 866 and 870
20. MAP3K14 up-regulates the activity of CHUK by phosphorylation at Ser176 (AKDVDQGsLCTSFVG), Ser180 (DQGSLCTsFVGTLQY); target in IKK-complex.
  Evidence (PMID 9520446; Homo sapiens): Nf-kappab-inducing kinase activates ikk-alpha by phosphorylation of ser-176. Nik preferentially phosphorylates ikk-alpha over ikk-beta, leading to the activation of ikk-alpha kinase activity; the accumulated nik phosphorylates ikkalfa.
  Evidence (PMID 9520446; Homo sapiens): NIK preferentially phosphorylates ikk-alpha over ikk-beta, leading to the activation of ikk-alpha kinase activity; the accumulated nik phosphorylates ikkalfa.
  Evidence (PMID 20651737; Homo sapiens): Once activated by autophosphorylation, nik activates ikkalpha, which in turn phosphorylates nf-kb2. This stimulates limited proteasome-mediated proteolysis of nf-kb2 to p52. Removal of the carboxy-terminal ankyrin repeats from nf-kb2 releases the p52/RELB heterodimer, allowing its translocation to the nucleus where it instigates the expression of nf-kb target genes.
21. MAP3K14 up-regulates IKK-complex (complex) by phosphorylation.
  Evidence (PMID 9520446; Homo sapiens): Nf-kappab-inducing kinase activates ikk-alpha by phosphorylation of ser-176.Nik preferentially phosphorylates ikk-alpha over ikk-beta, leading to the activation of ikk-alpha kinase activity; the accumulated nik phosphorylates ikkalfa.
22. RELB (Transcription factor RelB) [nuclear factor] up-regulates B_cell_maturation (phenotype) (indirect).
  Evidence (PMID 26385063; Homo sapiens): We have shown here for the first time the role of RelB on lymphocyte development in humans. In the absence of RelB, B cells development is arrested, resulting in poor production of immunoglobulins and specific antibodies.
23. CHUK up-regulates the activity of NFKB2 [nuclear factor] by phosphorylation at Ser870 (KEDSAYGsQSVEQEA), Ser866 (TAEVKEDsAYGSQSV).
  Evidence (PMID 15084608; Mus musculus, lymphoma cell): Ikkalfa phosphorylates p100, leading to its proteasomal processing to p52.
24. CHUK destabilizes MAP3K14 by phosphorylation at Thr559 (TGDYIPGtETHMAPE).
  Evidence (PMID 20501937; Homo sapiens, B-lymphocyte): Upon activation by nik, ikkalfa phosphorylates nik, triggering its proteolysis.

Genes: BIRC2, BTRC, CD40, CD40LG, CHUK, CUL1, IKBKB, IKBKG, LTB, LTBR, MAP3K14, NFKB2, RELB, SKP1, TNFRSF13C, TNFSF13B, TRAF2, TRAF3

Pathway: NF-KB Non Canonical
SIGNOR pathway: SIGNOR-NFKBNC

The non-canonical pathway engaged by members of the TNF-like family of cytokines is responsible for the activation of p100/RelB complexes and occurs during the development of lymphoid organs responsible for the generation of B and T lymphocytes. This pathway utilizes an IKK complex that comprises two IKKalpha subunits, but not NEMO. Activated CHUK/IKKA homodimer phosphorylates NFKB2/p100 associated with RelB, inducing its proteolytic processing to NFKB2/p52 and the formation of NF-kappa-B RelB-p52 complexes.